Folate receptor beta (gene FOLR2, UniProt P14207, HMDBP10852, locus 11q13.3-q13.5); also called FBP, FR-beta, Folate receptor 2, Folate receptor, fetal/placental, Placental folate-binding protein

Organism: Homo sapiens
Location: Cell membrane; Lipid-anchor; GPI-anchor; Secreted (Probable)
General function: Involved in folic acid binding
Specific function: Binds to folate and reduced folic acid derivatives and mediates delivery of 5-methyltetrahydrofolate to the interior of cells
Domains: Folate_rec (PF03024)

Associated metabolites
Folic acid (PMID 16704197, 16620997, 17035141, 11752352)

References
PMID 16959974, PMID 7578066, PMID 8445646, PMID 2605182, PMID 8106441, PMID 2561247, PMID 9398177